Kinase: PRKCG (protein kinase C gamma)
Species: Homo sapiens
Database: PhosphoSitePlus kinase-substrate dataset
Notation: residue and position, then seven residues on each side, with modifiable residues in lower case

Substrates (19):
- CHAT (choline O-acetyltransferase): S440 VPTYESAsIRRFQEG in Carn_acyltransf (in vitro); S347 LKHVTQssRKLIRAD in Carn_acyltransf (in vitro); T255 TVLVKDStNRDSLDM in Carn_acyltransf (in vitro); S476 HKAAVPAsEKLLLLK in Carn_acyltransf (in vitro); S346 LLKHVTQssRKLIRA in Carn_acyltransf (in vitro)
- DAB2 (DAB adaptor protein 2): S24 QAAPKAPsKKEKKKG (in vitro)
- ARHGEF7 (Rho guanine nucleotide exchange factor 7): S518 LSASPRMsGFIYQGK in PH (in vivo and in vitro); S761 DSLGRRSsLsRLEPS (in vivo and in vitro)
- GSK3A (glycogen synthase kinase 3 alpha): S21 sGrARtssFAEPGGG (in vitro)
- MMP14 (matrix metallopeptidase 14): T567 FFFRRHGtPRRLLyC in DUF3377 (in vitro)
- RPS6KB2 (ribosomal protein S6 kinase B2): S473 PPSGTKKsKRGRGRP (in vivo and in vitro)
- CD5 (CD5 molecule): T434 MsFHRNHtAtVRsHA (in vitro); T436 FHRNHtAtVRsHAEN (in vitro)
- NADK (NAD kinase): S64 kEFRRtRsLHGPCPV (in vivo and in vitro); S46 RGRAKsrsLsAsPAL (in vivo and in vitro)
- NGFR (nerve growth factor receptor): S277 IAFKRWNsCKQNKQG in TNFR_16_TM (in vitro)
- KCNC4 (potassium voltage-gated channel subfamily C member 4): S9 ISSVCVssYRGRKsG in Potassium_chann (in vitro); S21 KsGNKPPsKTCLKEE in Potassium_chann (in vitro); S8 MISSVCVssYRGRKs in Potassium_chann (in vitro); S15 ssYRGRKsGNKPPsK in Potassium_chann (in vitro)
- GRK2 (G protein-coupled receptor kinase 2): S29 ATPAARAskkILLPE (in vitro)
- HSP90AA1 (heat shock protein 90 alpha family class A member 1): T115 GtIAksGtkAFMEAL in HATPase_c (in vivo and in vitro); T425 KkCLELFtELAEDkE in HSP90 (in vivo and in vitro); T603 PCCIVtstyGWtANM in HSP90 (in vivo and in vitro)
- GSK3B (glycogen synthase kinase 3 beta): S9 SGRPRttsFAEsCkP (in vitro)
- MAPT (microtubule associated protein tau): S352 DFKDrVQskIGsLDN in Tubulin-binding (in vitro); S324 kVTskCGsLGNIHHk in Tubulin-binding (in vitro); S293 NVQskCGsKDNIkHV in Tubulin-binding (in vitro); S258 PDLkNVKskIGstEN in Tubulin-binding (in vitro)
- KIR3DL1 (killer cell immunoglobulin like receptor, three Ig domains and long cytoplasmic tail 1): S415 QRKITRPsQRPKtPP (in vitro)
- DNAJC5 (DnaJ heat shock protein family (Hsp40) member C5): S34 TSDDIKKsYRKLALk in DnaJ (in vivo and in vitro); S10 DQRQRsLstsGEsLy (in vivo and in vitro)
- TRPC3 (transient receptor potential cation channel subfamily C member 3): T646 LQISLGRtVKDIFKF in Ion_trans (in vivo)
- APTX (aprataxin): T125 AKNPGLEtHRKRKRs (in vivo and in vitro)
- C5AR1 (complement C5a receptor 1): S334 sVVREsKsFTRsTVD (in vitro)
